# intercellular adhesion molecule 3 (ICAM3)
Organism: Homo sapiens

Receptors in cell-cell communication lists:
xxx: listed by Kirouac 2010